Reaction: L-methionine carboxy-lyase (3-methylthiopropanamine-forming)
KEGG reaction R00656

[Equation]
L-Methionine <=> 3-Methylthiopropanamine + CO2

[Compounds]
* CO2 (C00011, CO2)
* L-Methionine (C00073, C5H11NO2S)
* 3-Methylthiopropanamine (C03354, C4H11NS)

[Substrate-product pairs]
* L-Methionine / 3-Methylthiopropanamine (RC00299)

[Enzymes]
* methionine decarboxylase (EC 4.1.1.57)

[Cross-references]
* RHEA: 17760
